MNXR188986: Uridine kinase ATPUridine

Reaction: uridine + ATP = UMP + H(+) + ADP
Mass and charge balanced.
Compounds:
- uridine (MNXM1103104; chebi:16704), C9H12N2O6, charge 0, SMILES O=C1C=CN([C@@H]2O[C@H](CO)[C@@H](O)[C@H]2O)C(=O)N1
- ATP (MNXM3; chebi:30616), C10H12N5O13P3, charge -4, SMILES NC1=NC=NC2=C1N=CN2[C@@H]1O[C@H](COP(=O)([O-])OP(=O)([O-])OP(=O)([O-])[O-])[C@@H](O)[C@H]1O
- UMP (MNXM1104823; chebi:57865), C9H11N2O9P, charge -2, SMILES O=C1C=CN([C@@H]2O[C@H](COP(=O)([O-])[O-])[C@@H](O)[C@H]2O)C(=O)N1
- H(+) (MNXM1; mnx:PROTON), H, charge 1, SMILES [H+]
- ADP (MNXM40333; chebi:456216), C10H12N5O10P2, charge -3, SMILES NC1=NC=NC2=C1N=CN2[C@@H]1O[C@H](COP(=O)([O-])OP(=O)([O-])[O-])[C@@H](O)[C@H]1O
EC numbers: 2.7.1.213 (cytidine kinase); 2.7.1.48 (uridine/cytidine kinase)

The same reaction in each source database:
- BiGG URIK1 (Uridine kinase ATPUridine): ADP C10H12N5O10P2 + H+ + UMP C9H11N2O9P = ATP C10H12N5O13P3 + Uridine
- BiGG URIK1_1 (Uridine kinase (ATP:Uridine)): ADP C10H12N5O10P2 + UMP C9H11N2O9P = ATP C10H12N5O13P3 + Uridine
- KEGG R00964 (ATP:uridine 5'-phosphotransferase): ATP + Uridine <=> ADP + UMP
- MetaCyc URIDINEKIN-RXN: uridine + ATP => H+ + UMP + ADP
- Rhea 16825: uridine + ATP = UMP + ADP + H(+)
- SABIO-RK 85: ATP + Uridine = ADP + UMP
- ModelSEED rxn00709 (ATP:uridine 5'-phosphotransferase; R00964; Uridine kinase; pyrimidine ribonucleoside kinase; uridine kinase; uridine kinase (ATP:Uridine); uridine kinase (phosphorylating); uridine phosphokinase; uridine-cytidine kinase): ATP + Uridine = ADP + H+ + UMP
- ModelSEED rxn33181 (URIDINEKIN-RXN.d; ATP:uridine 5'-phosphotransferase; Uridine kinase; pyrimidine ribonucleoside kinase; uridine kinase; uridine kinase (ATP:Uridine); uridine kinase (phosphorylating); uridine phosphokinase; uridine-cytidine kinase): ATP + Uridine = ADP + H+ + UMP
- ModelSEED rxn38830 (URIDINEKIN-RXN.e; ATP:uridine 5'-phosphotransferase; Uridine kinase; pyrimidine ribonucleoside kinase; uridine kinase; uridine kinase (ATP:Uridine); uridine kinase (phosphorylating); uridine phosphokinase; uridine-cytidine kinase): ATP + Uridine = ADP + H+ + UMP
- ModelSEED rxn38831 (URIDINEKIN-RXN.n; ATP:uridine 5'-phosphotransferase; Uridine kinase; pyrimidine ribonucleoside kinase; uridine kinase; uridine kinase (ATP:Uridine); uridine kinase (phosphorylating); uridine phosphokinase; uridine-cytidine kinase): ATP + Uridine = ADP + H+ + UMP
- VMH URIK1: ATP + Uridine => h + ADP + UMP
